MIR206 (Homo sapiens): relations recorded in Comparative Toxicogenomics Database

MIR206 is affected by 17beta-estradiol [PMID 24740835]; CH-223191 [PMID 30779469]; Carbon [PMID 26068961]; Licochalcone B [PMID 33647349]; Resveratrol [PMID 20637737]; benzo[a]pyrene [PMID 27901495]; cadmium atom [PMID 24376830]; progesterone [PMID 22950660]; sodium arsenite [PMID 28972549]; triclocarban [PMID 24740835]; triclosan [PMID 24740835].